Activation of the protein kinase RNA-like endoplasmic reticulum kinase (PERK)-dependent UPR signaling pathway within retinal ganglion cells (RGCs)
The Genetic and Endoplasmic Reticulum-Mediated Molecular Mechanisms of Primary Open-Angle Glaucoma. Wioletta Rozpędek-Kamińska, et al. Int J Mol Sci. 2020 Jun;21(11):4171. PMC7312987, F3

Activation of the protein kinase RNA-like endoplasmic reticulum kinase (PERK)-dependent UPR signaling pathway within retinal ganglion cells (RGCs). POAG pathogenesis, on the molecular level, is correlated with the accumulation of aberrant proteins, such as mutant myocilin, within the ER lumen, which evokes ER stress conditions within the RGCs, subsequent significant elevation of the intraocular pressure (IOP) and activation of the PERK-dependent unfolded protein response (UPR) signaling pathway. Under mild to moderate ER stress conditions, UPR has a pro-adaptive role, whereas severe or long-termed ER stress conditions trigger activation of the pro-apoptotic branch of the UPR, directly leading to RGCs’ apoptosis.
